ModelSEED biochemistry: compounds

(R)-Norcoclaurine (cpd03788): formula C16H18NO3, charge 1, mass 271.0; SMILES Oc1ccc(C[C@H]2[NH2+]CCc3cc(O)c(O)cc32)cc1; InChIKey WZRCQWQRFZITDX-CQSZACIVSA-O; synonyms (+)-Demethylcoclaurine; 6,7-Dihydroxy-(1R)-[(4-hydroxyphenyl)methyl]-1,2,3,4- tetrahydroisoquinoline; 6,7-Dihydroxy-(1R)-[(4-hydroxyphenyl)methyl]-1,2,3,4-tetrahydroisoquinoline; KEGG C06347; MetaCyc R-NORCOCLAURINE; reaction: S-Adenosyl-L-methionine + (R)-Norcoclaurine <=> S-Adenosyl-homocysteine + H+ + Machiline (rxn15524)
Norlaudanosoline (cpd03791): formula C16H18NO4, charge 1, mass 287.0; SMILES Oc1ccc(CC2[NH2+]CCc3cc(O)c(O)cc32)cc1O; InChIKey ABXZOXDTHTTZJW-UHFFFAOYSA-O; synonyms (R,S)-Norlaudanosoline; Tetrahydropapaveroline; tetrahydropapaveroline; KEGG C06350; MetaCyc CPD-21758; reaction: S-Adenosyl-L-methionine + Norlaudanosoline <=> S-Adenosyl-homocysteine + H+ + 6-O-Methylnorlaudanosoline (rxn03228)
(R)-Norlaudanosoline (cpd03792): formula C16H18NO4, charge 1, mass 287.0; SMILES Oc1ccc(C[C@H]2[NH2+]CCc3cc(O)c(O)cc32)cc1O; InChIKey ABXZOXDTHTTZJW-GFCCVEGCSA-O; synonyms (R)-tetrahydropapaveroline; (R)-Tetrahydropapaveroline; KEGG C06351; MetaCyc CPD-21515; reaction: S-Adenosyl-L-methionine + (R)-Norlaudanosoline <=> S-Adenosyl-homocysteine + H+ + (R)-N-methylnorlaudanosoline (rxn46846)
6-O-Methyl-myo-inositol (cpd03794): formula C7H14O6, charge 0, mass 194.0; SMILES CO[C@H]1[C@H](O)[C@H](O)[C@H](O)[C@@H](O)[C@@H]1O; InChIKey DSCFFEYYQKSRSV-HYBKHIPXSA-N; synonyms 1D-6-O-Methyl-myo-inositol; KEGG C06353; reaction: S-Adenosyl-L-methionine + L-Inositol <=> S-Adenosyl-homocysteine + H+ + 6-O-Methyl-myo-inositol (rxn00887)
Benzophenone (cpd03795): formula C13H10O, charge 0, mass 182.0; SMILES O=C(c1ccccc1)c1ccccc1; InChIKey RWCCWEUUXYIKHB-UHFFFAOYSA-N; synonyms DIPHENYLMETHANONE; Diphenyl ketone; Ph2CO; alpha-oxodiphenylmethane; alpha-oxoditane; benzoylbenzene; diphenylmethanone; KEGG C06354; ChEBI 41308; reaction: NAD + diphenylmethanol <=> NADH + H+ + Benzophenone (rxn55738)
beta-D-Gal-(1->4)-D-Glc (cpd03809): formula C12H22O11, charge 0, mass 342.0; BiGG lcts; reaction: H2O + Lacto-N-tetraose <=> Lacto-N-biose + beta-D-Gal-(1->4)-D-Glc (rxn03502)
N-Acyl-D-aspartate (cpd03815): formula C5H4NO5R, charge -2, mass 159.0; SMILES *C(=O)N[C@H](CC(=O)[O-])C(=O)[O-]; KEGG C06380; reaction: H2O + H+ + N-Acyl-D-aspartate <=> Carboxylic acid + D-Aspartate (rxn01569)
Dimethylenetriurea (cpd03820): formula C5H12N6O3, charge 0, mass 204.0; SMILES NC(=O)NCNC(=O)NCNC(N)=O; InChIKey OKNSZPQWMKXIEO-UHFFFAOYSA-N; KEGG C06385
Trimethylenetetraurea (cpd03821): formula C7H16N8O4, charge 0, mass 276.0; SMILES NC(=O)NCNC(=O)NCNC(=O)NCNC(N)=O; InChIKey NORSOBXRJTUXCY-UHFFFAOYSA-N; KEGG C06386
2-Aryl-2-methylmalonate (cpd03823): formula C4H4O4R, charge -1, mass 116.0; SMILES *C(C)(C(=O)[O-])C(=O)O; KEGG C06388; MetaCyc 2-ARYL-2-METHYLMALONATE; reaction: H+ + 2-Aryl-2-methylmalonate <=> CO2 + 2-Arylpropionate (rxn03509)
16-alpha-Hydroxypregnenolone (cpd03825): formula C21H32O3, charge 0, mass 332.0; SMILES CC(=O)[C@H]1[C@H](O)CC2[C@@H]3CC=C4C[C@@H](O)CC[C@]4(C)[C@H]3CC[C@@]21C; InChIKey ZAKJZPQDUPCXSD-WQQCJBPISA-N; synonyms 16alpha-Hydroxypregnenolone; KEGG C06390; reaction: 16-alpha-Hydroxypregnenolone => H2O + 16,17-Didehydropregnenolone (rxn03510)
16,17-Didehydropregnenolone (cpd03827): formula C21H30O2, charge 0, mass 314.0; SMILES CC(=O)C1=CCC2[C@@H]3CC=C4C[C@@H](O)CC[C@]4(C)[C@H]3CC[C@]12C; InChIKey YLFRRPUBVUAHSR-LXQXBXIXSA-N; KEGG C06392; reaction: 16-alpha-Hydroxypregnenolone => H2O + 16,17-Didehydropregnenolone (rxn03510)
D-Isoleucine (cpd03841): formula C6H13NO2, charge 0, mass 131.0; SMILES CC[C@@H](C)[C@@H]([NH3+])C(=O)[O-]; InChIKey AGPKZVBTJJNPAG-RFZPGFLSSA-N; synonyms (2R,3R)-2-Amino-3-methylvaleric acid; (R)-2-Amino-(S)-3-methylvaleric acid; KEGG C06418; MetaCyc CPD-12149
5'-Butyrylphosphoinosine (cpd03856): formula C14H18N4O9P, charge -1, mass 417.0; SMILES CCCC(=O)OP(=O)([O-])OC[C@H]1O[C@@H](n2cnc3c(=O)[nH]cnc32)[C@H](O)[C@@H]1O; InChIKey OZEQQZFAGTZYSQ-FRJWGUMJSA-M; synonyms Inosine 5'-phosphobutyrate; KEGG C06435; reaction: H2O + 5'-Butyrylphosphoinosine => 2 H+ + IMP + Butyrate (rxn01238)
5'-Butyrylphosphouridine (cpd03857): formula C13H18N2O10P, charge -1, mass 393.0; SMILES CCCC(=O)OP(=O)([O-])OC[C@H]1O[C@@H](n2ccc(=O)[nH]c2=O)[C@H](O)[C@@H]1O; InChIKey LMOXEPLBUSTKOV-FAQVLOEFSA-M; KEGG C06436
Hydroxamate (cpd03863): formula CH2NO2R, charge 0, mass 61.0; SMILES *C(=O)NO; synonyms Hydroxamic acid; a hydroxamate; KEGG C06443; MetaCyc Hydroxamates
Benzoyldehydro-2,3-dihydroxy-benzone (cpd03864): formula C13H13NO3, charge 0, mass 231.0; SMILES Oc1cccc(C(O)Nc2ccccc2)c1O; InChIKey QNFFPPFWSLEYPQ-UHFFFAOYSA-N; KEGG C06444
2-N,6-N-Bis(2,3-dihydroxy-N-benzoyl)-L-serine (cpd03865): formula C20H21N2O8, charge -1, mass 419.0; SMILES O=C(NCCCC[C@H](NC(=O)c1cccc(O)c1O)C(=O)[O-])c1cccc(O)c1O; InChIKey KQPFLOCEYZIIRD-ZDUSSCGKSA-M; synonyms 2-N,6-N-Bis(2,3-dihydroxybenzoyl)-L-lysine; KEGG C06446
2-N,6-N-Bis(2,3-dihydroxy-N-benzoyl)-L-serine amide (cpd03866): formula C20H23N3O7, charge 0, mass 419.0; SMILES NC(=O)[C@H](CCCCNC(=O)c1cccc(O)c1O)NC(=O)c1cccc(O)c1O; InChIKey NCOSLLNHKCFPFO-ZDUSSCGKSA-N; synonyms 2-N,6-N-Bis(2,3-dihydroxybenzoyl)-L-lysine amide; KEGG C06447
Myxochlin A (cpd03867): formula C20H27N2O7, charge 1, mass 407.0; SMILES O=C(NCCCCC(CO)[NH2+]C(O)c1cccc(O)c1O)c1cccc(O)c1O; InChIKey PMQYPRBUOFBEAY-UHFFFAOYSA-O; KEGG C06448
Myxochlin B (cpd03868): formula C20H28N3O6, charge 1, mass 406.0; SMILES [NH3+]CC(CCCCNC(=O)c1cccc(O)c1O)[NH2+]C([O-])c1cccc(O)c1O; InChIKey YGIMGACZAMEMRM-UHFFFAOYSA-P; KEGG C06449
Myxochlin C (cpd03869): formula C27H29N3O9, charge 0, mass 542.0; SMILES O=C(NCCCC[C@@H](CNC(=O)c1cccc(O)c1O)NC(=O)c1cccc(O)c1O)c1cccc(O)c1O; InChIKey PQFUTLNOFNJSTL-HNNXBMFYSA-N; synonyms Myxochelin C; KEGG C06450
Hydroxyaldehyde (cpd03877): formula C2H3O2R, charge 0, mass 60.0; SMILES *C(=O)CO; KEGG C06461
D-Threose (cpd03879): formula C4H8O4, charge 0, mass 120.0; SMILES OC1OC[C@@H](O)[C@@H]1O; InChIKey FMAORJIQYMIRHF-BCDHYOAOSA-N; synonyms D-threo-Tetrose; KEGG C06463
D-Talose (cpd03883): formula C6H12O6, charge 0, mass 180.0; SMILES OC[C@H]1OC(O)[C@@H](O)[C@@H](O)[C@H]1O; InChIKey WQZGKKKJIJFFOK-WHZQZERISA-N; synonyms D-talo-Hexose; D-talopyranose; D-talopyranoses; KEGG C06467; MetaCyc D-talopyranoses; reaction: D-Talose <=> aldehydo-D-talose (rxn43946)
Muramic acid (cpd03886): formula C9H17NO7, charge 0, mass 251.0; SMILES C[C@@H](O[C@H]1[C@H](O)[C@@H](CO)OC(O)[C@@H]1[NH3+])C(=O)[O-]; InChIKey MSFSPUZXLOGKHJ-PGYHGBPZSA-N; synonyms 2-Amino-3-O-D-1-carboxyethyl-2-deoxy-D-glucose; 2-amino-3-O-D-1-carboxyethyl-2-deoxy-D-glucose; 2-amino-3-O-[(R)-1-carboxyethyl]-2-deoxy-D-glucopyranose; 3-O-alpha-Carboxyethyl-D-glucosamine; 3-O-alpha-carboxyethyl-D-glucosamine; muramate; KEGG C06470; MetaCyc CPD0-1520
3,6-Anhydrogalactose (cpd03890): formula C6H10O5, charge 0, mass 162.0; SMILES O=C[C@H](O)[C@H]1OC[C@@H](O)[C@@H]1O; InChIKey WZYRMLAWNVOIEX-BGPJRJDNSA-N; synonyms 3,6-Anhydro-D-galactose; KEGG C06474
L-Guluronic acid (cpd03893): formula C6H9O7, charge -1, mass 193.0; SMILES O=C[C@@H](O)[C@@H](O)[C@H](O)[C@@H](O)C(=O)[O-]; InChIKey IAJILQKETJEXLJ-SQOUGZDYSA-M; synonyms aldehydo-L-guluronate; L-guluronate; KEGG C06477; MetaCyc CPD-10583, CPD-21249, L-Guluronate
3,6-Anhydroglucose (cpd03894): formula C6H10O5, charge 0, mass 162.0; SMILES O=C[C@H](O)[C@H]1OC[C@@H](O)[C@H]1O; InChIKey WZYRMLAWNVOIEX-SLPGGIOYSA-N; synonyms 3,6-Anhydro-D-glucose; KEGG C06478
XV638 (cpd03899): formula C41H38N6O5S2, charge 0, mass 758.0; SMILES O=C(Nc1nccs1)c1cccc(CN2C(=O)N(Cc3cccc(C(=O)Nc4nccs4)c3)[C@H](Cc3ccccc3)[C@H](O)[C@@H](O)[C@H]2Cc2ccccc2)c1; InChIKey JDALSSGOBMTZEP-NWJWHWDBSA-N; synonyms [4R-(4alpha,5alpha,6beta,7beta)]-3,3'-[[Tetrahydro-5,6-dihydroxy-2- oxo-4,7-bis(phenylmethyl)-1H-1,3-diazepine-1,3(2H)- diyl]bis(methylene)]bis[N-2-thiazolylbenzamide]; [4R-(4alpha,5alpha,6beta,7beta)]-3,3'-[[Tetrahydro-5,6-dihydroxy-2-oxo-4,7-bis(phenylmethyl)-1H-1,3-diazepine-1,3(2H)-diyl]bis(methylene)]bis[N-2-thiazolylbenzamide]; KEGG C06488
Compound VII (cpd03900): formula C18H21ClN2O3, charge 0, mass 348.0; SMILES Cc1cc(CCCCCOc2ccc(C3=NCCO3)cc2Cl)on1; InChIKey FCSKOFQQCWLGMV-UHFFFAOYSA-N; synonyms 5-(5-(6-Chloro-4-(4,5-dihydro-2-oxazolyl)phenoxy)pentyl)-3- methylisoxazole; 5-(5-(6-Chloro-4-(4,5-dihydro-2-oxazolyl)phenoxy)pentyl)-3-methylisoxazole; KEGG C06489
WIN VI (cpd03901): formula C18H22N2O3, charge 0, mass 314.0; SMILES Cc1cc(CCCCCOc2ccc(C3=NCCO3)cc2)on1; InChIKey IWZDYGHUSXWPPM-UHFFFAOYSA-N; synonyms 5-(5-(4-(4,5-Dihydro-2-oxazoly)phenoxy)pentyl)-3-methylisoxazole; WIN 52035; KEGG C06490
Compound WIN VIII (cpd03902): formula C21H26Cl2N2O6, charge 0, mass 472.0; SMILES OCCOCOCc1cc(CCCCCOc2c(Cl)cc(C3=NCCO3)cc2Cl)on1; InChIKey JLSNWEWWUSOSMP-UHFFFAOYSA-N; synonyms 5-(5-(2,6-Dichloro-4-(4,5-dihydro-2-oxazolyl)phenoxy)pentyl)-3- (hydroxyethyloxymethyleneoxymethyl)isoxazole; 5-(5-(2,6-Dichloro-4-(4,5-dihydro-2-oxazolyl)phenoxy)pentyl)-3-(hydroxyethyloxymethyleneoxymethyl)isoxazole; KEGG C06491
Compound II(R/S) (cpd03903): formula C21H27ClN2O3, charge 0, mass 390.0; SMILES Cc1cc(CCCCCCCOc2ccc(C3=NC(C)CO3)cc2Cl)on1; InChIKey WOJFAPUTPSWFLJ-UHFFFAOYSA-N; synonyms 5-(7-(6-Chloro-4-(5-hydro-4-methyl-2-oxazolyl)phenoxy)heptyl)-3- methylisoxazole; 5-(7-(6-Chloro-4-(5-hydro-4-methyl-2-oxazolyl)phenoxy)heptyl)-3-methylisoxazole; KEGG C06492
WIN54954 (cpd03904): formula C18H20Cl2N2O3, charge 0, mass 382.0; SMILES Cc1cc(CCCCCOc2c(Cl)cc(C3=NCCO3)cc2Cl)on1; InChIKey JJDHAOLOHQTGMG-UHFFFAOYSA-N; synonyms 5-(5-(2,6-Dichloro-4-(4,5-dihydro-2-oxazoly)phenoxy)pentyl)-3- methylisoxazole; 5-(5-(2,6-Dichloro-4-(4,5-dihydro-2-oxazoly)phenoxy)pentyl)-3-methylisoxazole; KEGG C06493
Compound V(S) (cpd03905): formula C19H24N2O3, charge 0, mass 328.0; SMILES Cc1cc(CCCCCOc2ccc(C3=NC(C)CO3)cc2)on1; InChIKey UXIYKMARWUSIKU-UHFFFAOYSA-N; synonyms 5-(5-(4-(5-Hydro-4-methyl-2-oxazolyl)phenoxy)pentyl)-3- methylisoxazole; 5-(5-(4-(5-Hydro-4-methyl-2-oxazolyl)phenoxy)pentyl)-3-methylisoxazole; KEGG C06494
Compound III(S) (cpd03906): formula C22H30N2O3, charge 0, mass 370.0; SMILES CCC1COC(c2ccc(OCCCCCCCc3cc(C)no3)cc2)=N1; InChIKey PZDSRPCFNWOUFP-UHFFFAOYSA-N; synonyms 5-(7-(4-(4-Ethyl-4,5-dihydrooxazol-2-yl)phenoxy)heptyl)-3-methylisoxazole; 5-(7-(5-Hydro-4-ethyl-2-oxazolyl)phenoxy)heptyl)-3-methylisoxazole; KEGG C06495
Disoxaril (cpd03907): formula C20H26N2O3, charge 0, mass 342.0; SMILES Cc1cc(CCCCCCCOc2ccc(C3=NCCO3)cc2)on1; InChIKey FKLJPTJMIBLJAV-UHFFFAOYSA-N; synonyms 5-(7-(4-(4,5-Dihydro-2-oxazolyl)phenoxy)heptyl)-3-methylisoxazole; Compound IV; KEGG C06496
WIN I(S) (cpd03908): formula C21H28N2O3, charge 0, mass 356.0; SMILES Cc1cc(CCCCCCCOc2ccc(C3=NC(C)CO3)cc2)on1; InChIKey NEAZMARKCJKUMF-UHFFFAOYSA-N; synonyms 5-(7-(4-(4-Methyl-4,5-dihydrooxazol-2-yl)phenoxy)heptyl)-3-methylisoxazole; 5-(7-(5-Hydro-4-methyl-2-oxazolyl)phenoxy)heptyl)-3-methylisoxazole; WIN 52084 (S); KEGG C06497
Compound I(R) (cpd03909): formula C21H28N2O3, charge 0, mass 356.0
WIN56291 (cpd03910): formula C16H16Cl2N2O3, charge 0, mass 354.0; SMILES Cc1cc(CCCOc2c(Cl)cc(C3=NCCO3)cc2Cl)on1; InChIKey TUGBWRGTMLOFAX-UHFFFAOYSA-N; synonyms 5-(3-(2,6-Dichloro-4-(4,5-dihydro-2-oxazolyl)phenoxy)propyl)-3- methylisoxazole; 5-(3-(2,6-Dichloro-4-(4,5-dihydro-2-oxazolyl)phenoxy)propyl)-3-methylisoxazole; KEGG C06499
5'-Guanosyl-methylene-triphosphate (cpd03911): formula C11H15N5O13P3, charge -3, mass 518.0; SMILES Nc1nc2c(ncn2[C@@H]2O[C@H](COP(=O)([O-])OP(=O)([O-])CP(=O)([O-])O)[C@@H](O)[C@H]2O)c(=O)[nH]1; InChIKey PHBDHXOBFUBCJD-KQYNXXCUSA-K; synonyms 5'-Guanylylmethylenebisphosphonate; KEGG C06500
2'-Norberbamunine (cpd03922): formula C35H40N2O6, charge 2, mass 582.0; SMILES COc1cc2c(cc1O)[C@H](Cc1ccc(Oc3cc(C[C@@H]4c5cc(O)c(OC)cc5CC[NH+]4C)ccc3O)cc1)[NH2+]CC2; InChIKey MLNXJBWXCQOCIN-URLMMPGGSA-P; KEGG C06512; reaction: NADPH + O2 + H+ + (R)-N-Methylcoclaurine + (S)-Coclaurine => 2 H2O + NADP + 2'-Norberbamunine (rxn03525)